MNXR148938: platelet-activating factor acetyltransferase

Reaction: a 1-alkyl-2-lyso-sn-glycero-3-phosphocholine (MNXM727574) + 1-organyl-2-acetyl-sn-glycero-3-phospholipid (MNXM741625) = a 2-acetyl-1-alkyl-sn-glycero-3-phosphocholine (MNXM732193) + a 1-organyl-2-lyso-sn-glycero-3-phospholipid (MNXM739316)
Not balanced or not checked.
Compounds:
- a 1-alkyl-2-lyso-sn-glycero-3-phosphocholine (MNXM727574; metacycM:1-Alkyl-sn-glycero-3-phosphocholines), C9H21NO6P*, charge 0, SMILES [*]COC[C@@H](O)COP(=O)([O-])OCC[N+](C)(C)C
- 1-organyl-2-acetyl-sn-glycero-3-phospholipid (MNXM741625; metacycM:1-RADYL-2-ACETYL-SN-GLYCERO-3-PHOSPHOLIP), C5H8O7P*2, charge -1, SMILES [*]OC[C@H](COP(=O)([O-])O[*])OC(C)=O
- a 2-acetyl-1-alkyl-sn-glycero-3-phosphocholine (MNXM732193; metacycM:Alkyl-acetyl-glycero-phosphocholines), C11H23NO7P*, charge 0, SMILES [*]COC[C@H](COP(=O)([O-])OCC[N+](C)(C)C)OC(C)=O
- a 1-organyl-2-lyso-sn-glycero-3-phospholipid (MNXM739316; metacycM:1-RADYL-2-ACYL-SN-GLYCERO-3-PHOSPHOLIPID), C3H6O6P*2, charge -1, SMILES [*]OC[C@@H](O)COP(=O)([O-])O[*]
EC numbers: 2.3.1.149 (platelet-activating factor acetyltransferase)

The same reaction in each source database:
- MetaCyc 2.3.1.149-RXN: a 2-acetyl-1-alkyl-sn-glycero-3-phosphocholine + a 1-organyl-2-lyso-sn-glycero-3-phospholipid => a 1-alkyl-2-lyso-sn-glycero-3-phosphocholine + 1-organyl-2-acetyl-sn-glycero-3-phospholipid
